Pathway: coenzyme F420 biosynthesis
Organism: Methanosarcina mazei (strain ATCC BAA-159 / DSM 3647 / Goe1 / Go1 / JCM 11833 / OCM 88) (Methanosarcina frisia)

Class: Cofactor biosynthesis

Member: 2-phospho-L-lactate guanylyltransferase, gene cofC (MM_2497), UniProt Q8PU52, EC 2.7.7.68
  (2S)-2-phospholactate + GTP + H(+) = (2S)-lactyl-2-diphospho-5'-guanosine + diphosphate [RHEA:63424]
  Function: Guanylyltransferase that catalyzes the activation of (2S)-2-phospholactate (2-PL) as (2S)-lactyl-2-diphospho-5'-guanosine, via the condensation of 2-PL with GTP. It is involved in the biosynthesis of coenzyme F420, a hydride carrier cofactor.
  Evidence for the pathway: by sequence model
Member: 2-phospho-L-lactate transferase, gene cofD (MM_1874), UniProt Q8PVT6, EC 2.7.8.28
  (2S)-lactyl-2-diphospho-5'-guanosine + 7,8-didemethyl-8-hydroxy-5-deazariboflavin = oxidized coenzyme F420-0 + GMP + H(+) [RHEA:63444]
  Cofactors: Mg(2+)
  Evidence for the pathway: by sequence model
Member: Coenzyme F420:L-glutamate ligase, gene cofE (MM_1421), UniProt Q8PX01, EC 6.3.2.31, 6.3.2.34
  oxidized coenzyme F420-0 + GTP + L-glutamate = oxidized coenzyme F420-1 + GDP + phosphate + H(+) [RHEA:30555]
  oxidized coenzyme F420-1 + GTP + L-glutamate = oxidized coenzyme F420-2 + GDP + phosphate + H(+) [RHEA:30523]
  Cofactors: Mg(2+), Mn(2+), K(+)
  Evidence for the pathway: by sequence model
